Pathway figure: Effect of AB on the NMJ formation process
Paper: Effects and mechanisms of APP and its cleavage product Aβ in the comorbidity of sarcopenia and Alzheimer’s disease. Jiale Wu, et al. Front Aging Neurosci. 2024;16(NA). PMC11625754, F4
Candidate Homo sapiens genes, from OCR of the figure and alias matching: APP, LRP4, MUSK

Caption: Effect of Aβ on the NMJ formation process. (A) APP interacts with LRP4 and agrin to regulate NMJ formation. APP interacts with LRP4 and activates Musk. The synergistic binding of APP and agrin to LRP4 further strengthens the interaction between LRP4 and APP in muscle, promoting synaptic differentiation and the maintenance of postnatal NMJs. (B) APP hydrolysis leads to the failure of LRP4 binding to APP and the collapse of its domain, which fails to activate Musk and reduces AChR aggregation on the sarcolemma, leading to muscle fiber denervation. Moreover, it affects the development of the NMJ, and the degeneration of the NMJ leads to a reduction in CHT targeting. In addition, the activation of classical inflammation, oxidative stress and calcium ion imbalance by Aβ may also be a potential signaling pathway, but more experimental evidence is needed to confirm these findings. Created with BioRender.com
